# Relaxin family peptide receptors
Class: G protein-coupled receptor

Members:
- RXFP1: RXFP1 (relaxin family peptide receptor 1)
- RXFP2: RXFP2 (relaxin family peptide receptor 2)
- RXFP3: RXFP3 (relaxin family peptide receptor 3)
- RXFP4: RXFP4 (relaxin family peptide/INSL5 receptor 4)